# ArgR regulon

Organism: Shewanella baltica OS155
Source: RegPrecise 3
Regulator type: Transcription factor
Regulation mode: repressor (activator)
Size: 37 genes in 21 operons
Method: comparative genomics reconstruction; positions are relative to the first gene's start codon

Regulated operons:
Operon artI-artQ-artM
  Sites: AATGAATTTTTAATCAAA at -99 (score 5); ACAGCATAATTATTGACA at -78 (score 4)
  artI (Sbal_3392): Arginine ABC transporter, substrate-binding protein
  artQ (Sbal_3393): Arginine ABC transporter, permease protein
  artM (Sbal_3394): Arginine ABC transporter, ATP-binding protein
Operon SO3392
  Sites: TTTGAATGAACATTCAAA at -84 (score 4.9); CTTGAATGCATATTCAAG at -33 (score 4.2)
  SO3392 (Sbal_1249): NADH-dependent flavin oxidoreductase, Oye family
Operon argC
  Sites: ATTCAATATAAATGCGAA at -471 (score 4.2); TAAAAATATATATTCACA at -252 (score 4); AGTGAATAAAATAACAAC at -130 (score 3.8)
  argC (Sbal_4124): N-acetyl-gamma-glutamyl-phosphate reductase (EC 1.2.1.38)
Operon argA
  Sites: AATGAGAATAAATTCTTT at -118 (score 3.8); TGTGAATTAAAATGCAAT at -97 (score 5.5)
  argA (Sbal_0380): N-acetylglutamate synthase (EC 2.3.1.1)
Operon SO1915
  Site: ATTGAATGGTTATTCATA at -121 (score 4.9)
  SO1915 (Sbal_2816): Serine protease, subtilase family
Operon aprE
  Site: GTTGAATTTATATTCACA at -189 (score 5.4)
  aprE (Sbal_2779): Alkaline serine protease
Operon SO4732
  Site: AACGCATTTAAATTCACA at -112 (score 4.8)
  SO4732 (Sbal_0045): Conserved hypothetical protein
Operon mcp(Arg)
  Sites: GATGAATTTATATGCATA at -332 (score 5.2); AATAAATTTCAATGCATT at -311 (score 4.5)
  mcp(Arg) (Sbal_0274): Methyl-accepting chemotaxis protein
Operon speF-potE-SO0312
  Site: TATGCATAACCATGCAGG at -749 (score 4.2)
  speF (Sbal_4084): Ornithine decarboxylase (EC 4.1.1.17)
  potE (Sbal_4085): Putrescine/proton symporter, putrescine/ornithine antiporter PotE
  SO0312 (Sbal_4086): Predicted outer membrane porin
Operon potF-potG-potH-potI
  Site: TTTGAGTGTTAATGCAAT at -225 (score 4.7)
  potF (Sbal_1108): Putrescine ABC transporter, substrate-binding protein (TC 3.A.1.11.2)
  potG (Sbal_1109): Putrescine ABC transporter, ATP-binding protein (TC 3.A.1.11.2)
  potH (Sbal_1110): Putrescine ABC transporter, permease protein 1 (TC 3.A.1.11.2)
  potI (Sbal_1111): Putrescine ABC transporter, permease protein 2 (TC 3.A.1.11.2)
Operon recN
  Sites: CATGCATAATCAGTTAAT at -137 (score 3.6); ACTGTATATAAAATCAGT at -71 (score 4.6); ACTGTTTATCAATACAGT at -49 (score 3.7)
  recN (Sbal_3153): DNA repair protein RecN
Operon ggt2
  Site: AATGAAAATAAATTCAGG at -25 (score 4.7)
  ggt2 (Sbal_2620): Gamma-glutamyltranspeptidase (EC 2.3.2.2)
Operon astC-astA-astD-SO0620
  Site: TATGACTAATTATGCTGA at -247 (score 3.9)
  astC (Sbal_0571): Acetylornithine aminotransferase (EC 2.6.1.11) / N-succinyl-L,L-diaminopimelate aminotransferase (EC 2.6.1.17) / Succinylornithine transaminase (EC 2.6.1.81)
  astA (Sbal_0572): Arginine N-succinyltransferase (EC 2.3.1.109)
  astD (Sbal_0573): Succinylglutamic semialdehyde dehydrogenase (EC 1.2.1.71)
  SO0620 (Sbal_0574): Conserved hypothetical protein
Operon astB
  Sites: AGTCACTTTTTAATCAAA at -226 (score 4); TATGCATTTATCGTGAAA at -132 (score 3.6); TATGAACAAATAATAACT at -40 (score 3.6)
  astB (Sbal_2497): Succinylarginine dihydrolase (EC 3.5.3.23)
Operon argB-argF-argG-argH
  Site: AATGCATAAAGATTCATT at -60 (score 4.9)
  argB (Sbal_4123): Acetylglutamate kinase (EC 2.7.2.8)
  argF (Sbal_4122): Ornithine carbamoyltransferase (EC 2.1.3.3)
  argG (Sbal_4121): Argininosuccinate synthase (EC 6.3.4.5)
  argH (Sbal_4120): Argininosuccinate lyase (EC 4.3.2.1)
Operon argW
  Site: GTTGAATTTAAATGCACC at -99 (score 5.2)
  argW (Sbal_3205): Predicted arginine uptake transporter, COG3314 family
Operon gltB-gltD
  Sites: AATGAATAATAATTCAAC at -361 (score 5.3); TTTGCAATAAAAATCACT at -315 (score 4.3)
  gltB (Sbal_1178): Glutamate synthase [NADPH] large chain (EC 1.4.1.13)
  gltD (Sbal_1177): Glutamate synthase [NADPH] small chain (EC 1.4.1.13)
Operon SO2753
  Sites: AATGCATTTGCAATCAAC at -444 (score 4.1); AATAACTTATAAATCACT at -192 (score 3.9); AGTGCATAATAATACACT at -171 (score 4.9)
  SO2753 (Sbal_1741): Prolyl endopeptidase (EC 3.4.21.26)
Operon omp(Arg)
  Sites: TTTGCATAAATATTACAA at -487 (score 3.8); TGTCTATAGCTATGCATT at -390 (score 3.5)
  omp(Arg) (Sbal_2044): TonB-dependent receptor
Operon argR
  Site: AGTGAATTTTTATTCAAC at -96 (score 5.5)
  argR (Sbal_0608): Arginine metabolism transcriptional regulator ArgR
Operon oadG-oadA-oadB
  Site: TGTGATTTTTTATTCAAA at -139 (score 4.9)
  oadG (Sbal_1024): Oxaloacetate decarboxylase gamma chain (EC 4.1.1.3)
  oadA (Sbal_1025): Oxaloacetate decarboxylase, alpha chain (EC 4.1.1.3)
  oadB (Sbal_1026): Oxaloacetate decarboxylase, beta chain (EC 4.1.1.3)

Biological process: Arginine degradation; Arginine biosynthesis
Effector: Arginine
Regulator family: ArgR
Regulator locus tag: Sbal_0608
Regulog: ArgR - Shewanellaceae
